Cystamine
organism not stated, Comparative Toxicogenomics Database, MeSH D003538

Effects on cell and tissue processes:
- Cystamine inhibits the reaction [Serotonin results in increased artery smooth muscle contraction] (PMID 22307675)
